Relations of Homo sapiens TMEM132E in Comparative Toxicogenomics Database, through Pathway Commons
This database curates links between chemicals and genes. Its gene-to-gene pairs are inferred by rule, often only because both genes are linked to the same chemical, so the cited papers may not show a direct effect.

TMEM132E has its expression controlled by NOG [PMID 27188386].
TMEM132E is affected by CGP 52608 [PMID 28238834]; N(alpha)-methyl-L-tryptophan [PMID 31054353]; N-methyl-4-phenylpyridinium [PMID 24810058]; aflatoxin B1 [PMID 27153756]; atrazine [PMID 22378314]; benzo[a]pyrene [PMID 27901495]; bisphenol A [PMID 31601247]; butanal [PMID 26079696]; dorsomorphin [PMID 27188386]; fulvestrant [PMID 31601247]; mercury dibromide [PMID 26272509, 27188386]; methylmercury chloride [PMID 28001369]; phenylmercury acetate [PMID 26272509, 27188386]; valproic acid [PMID 23179753].
TMEM132E is in a complex with RORA.